dicarboxylate transporter

Organism: Escherichia coli O157:H7

Subunits
Anaerobic C4-dicarboxylate transporter dcuC (dcuC, UniProt P0ABP4). Involved in C4-dicarboxylate transmembrane transporter activity. Responsible for the transport of C4-dicarboxylates during anaerobic growth.
Anaerobic C4-dicarboxylate transporter dcuA (dcuA, UniProt P0ABN5). Involved in C4-dicarboxylate transmembrane transporter activity. Responsible for the transport of C4-dicarboxylates from the periplasm across the inner membrane.
Anaerobic C4-dicarboxylate transporter dcuB (dcuB, UniProt P0ABP1). Involved in C4-dicarboxylate transmembrane transporter activity. Responsible for the transport of C4-dicarboxylates from the periplasm across the inner membrane.

Transport
L-Aspartic acid: Periplasmic Space => Cytosol; Succinic acid: Periplasmic Space <= Cytosol; transporter in Inner Membrane